Organism: Homo sapiens
Source: DisGeNet, disease

Members (71):
1. ACTB, ACTG1, ADAMTSL4, ALPL, ALX4, ASXL1, BBS9, BMP2, CDC45, COLEC11, CTSK, CYP26B1, DHRS3, EFNA4, EFNB1, ERF, ESCO2, EZH2, FAM20C, FBN1, FGF10, FGF9, FGFR1, FGFR2, FGFR3, FREM1, GLI3, GNAS, GNPTAB, GPC3, HUWE1, IDS, IDUA, IFT122, IHH, IL11RA, IRX5, JAG1, KAT6A, KMT2D, KRAS, LMX1B, LRP5, MEGF8, MSX2, NELL1, PHEX, POR, PRRX1, RAB23
2. RECQL4, RUNX2, SCARF2, SH3PXD2B, SIX1, SKI, SLC25A24, SMAD6, SMO, SPECC1L, STAT3, TCF12, TGFBR1, TGFBR2, TICRR, TLK2, TMCO1, TWIST1, WDR35, ZEB2, ZIC1

Category: Craniosynostosis